Type: protein
Organism: Homo sapiens

Targets:
- [this protein] up-regulates IL6ST by binding. PMID 9143707
- [this protein] up-regulates LIFR by binding. PMID 24710148, PMID 9143707, PMID 16051226
- [this protein] increases the expression of MYH7 by transcriptional regulation (indirect). PMID 10212267

Regulator: LIF
Identifier: P15018
Protein name: Leukemia inhibitory factor